Protective function of the calcium-sensing receptor against inflammation and carcinogenesis in the colon
Calcium-sensing receptor in colorectal inflammation and cancer: Current insights and future perspectives. Luca Iamartino, et al. World J Gastroenterol. 2018 Sep 28;24(36):4119-4131. PMC6158479, F2

Protective function of the calcium-sensing receptor against inflammation and carcinogenesis in the colon. Left: The CaSR promotes intestinal barrier integrity, potentially by promoting claudin-2 expression, and inhibits the expression of pro-inflammatory cytokines, thus preventing inflammation. Right: The CaSR exerts an anti-tumourigenic effect by counteracting the mitogenic Wnt pathway, preventing β-catenin translocation into the nucleus, which is either sequestered by E-cadherin at the cell junctions or it is degraded by the non-canonical Wnt signalling (Ror2-Wnt5A) and inhibits the expression of mesenchymal and stem cells markers. IL: Interleukin; CaSR: Calcium-sensing receptor.

Possible Homo sapiens genes, matched automatically to the figure's text: CASR, CDH1, CTNNB1, SOX2, NANOG, ROR2, WNT5A
Possible Mus musculus genes, matched automatically to the figure's text: Casr, Cdh1, Ctnnb1, Sox2, Nanog, Ror2, Wnt5a
